Pathway figure: Human Pregnane X Receptor Activation and CYP3A4/CYP2B6 Induction by  2,3-Oxidosqualene:Lanosterol Cyclase Inhibition
Paper: Human Pregnane X Receptor Activation and CYP3A4/CYP2B6 Induction by  2,3-Oxidosqualene:Lanosterol Cyclase Inhibition. Zofia Duniec-Dmuchowski, et al. Drug Metab Dispos. 2009 Apr;37(4):900-908. PMC2680536, F1
Possible Homo sapiens genes, matched automatically to the figure's text: CASR, CXADR, PRKAR1A, SPG7, NR1I3, TRIM13, CXADRP1, CYP2B6, CYP2B7P, CYP3A4, NR1I2

Caption: Cholesterol biosynthesis pathway, abridged to highlight the metabolites (regular type), enzymes or receptors (italicized type), and drugs (boldface type) that are featured in this study. Arrows represent metabolic reactions; broken arrows indicate multiple steps; and thick shaded arrows represent receptor activation and induction processes.
